RNF20 (ring finger protein 20)
Homo sapiens, CollecTRI2

Regulator class: transcription cofactor
Content: signed links from curated resources and from text mining of abstracts (ExTRI2); counts in brackets are statements of an increase or a decrease

Activated targets (13):
- VDR (vitamin D receptor): ExTRI2 (4 up, 0 down); PMID 37422774, 36650938
- MAPK9 (mitogen-activated protein kinase 9): ExTRI2; PMID 33090403
- LGALS1 (galectin 1): ExTRI2; PMID 23417674
- STAT3 (signal transducer and activator of transcription 3): ExTRI2; PMID 28984873
- CDK2 (cyclin dependent kinase 2): ExTRI2; PMID 24553946
- TP53 (tumor protein p53): ExTRI2 (3 up, 0 down); PMID 18832071, 33868474, 21617703
- GRM5 (glutamate metabotropic receptor 5): ExTRI2 (4 up, 0 down); PMID 30201771
- RFX3 (regulatory factor X3): ExTRI2; PMID 31235600
- PPARG (peroxisome proliferator activated receptor gamma): ExTRI2 (2 up, 0 down); PMID 31604693, 32797353
- CLDN11 (claudin 11): ExTRI2; PMID 37024990
- CEBPA (CCAAT enhancer binding protein alpha): ExTRI2; PMID 24374663
- ESR1 (estrogen receptor 1): ExTRI2; PMID 28157208
- MEIS1 (Meis homeobox 1): ExTRI2; PMID 23412334, 26206755

Repressed targets (18):
- ZSCAN4 (zinc finger and SCAN domain containing 4): ExTRI2 (0 up, 3 down); PMID 29477841
- IRS1 (insulin receptor substrate 1): ExTRI2; PMID 37842335
- FASN (fatty acid synthase): ExTRI2; PMID 24425205
- SLC2A4 (solute carrier family 2 member 4): ExTRI2; PMID 37842335
- CDKN1C (cyclin dependent kinase inhibitor 1C): ExTRI2; PMID 24553946
- FOXP3 (forkhead box P3): ExTRI2 (0 up, 4 down); PMID 37475539, 32499641
- TFAP2A (transcription factor AP-2 alpha): ExTRI2; PMID 24374663
- TGFB1 (transforming growth factor beta 1): ExTRI2 (0 up, 2 down); PMID 37475539
- MYOD1 (myogenic differentiation 1): ExTRI2; PMID 37976359
- NLRP3 (NLR family pyrin domain containing 3): ExTRI2; PMID 36650938
- CD274 (CD274 molecule): ExTRI2; PMID 37091242
- IL6 (interleukin 6): ExTRI2; PMID 33575967, 30563893
- CDH1 (cadherin 1): ExTRI2 (0 up, 3 down); PMID 33364200
- SREBF1 (sterol regulatory element binding transcription factor 1): ExTRI2 (0 up, 5 down); PMID 24425205, 29138263, 28827316
- MYOG (myogenin): ExTRI2; PMID 37976359
- HES5 (hes family bHLH transcription factor 5): ExTRI2; PMID 24553946
- CORO1A (coronin 1A): ExTRI2; PMID 24553946
- E2F1 (E2F transcription factor 1): ExTRI2; PMID 19037095

Targets with no sign in the literature, given a positive sign by the database's default rules (10):
- BAZ1A (bromodomain adjacent to zinc finger domain 1A): ExTRI2; PMID 25533843
- HOXA9 (homeobox A9): ExTRI2; PMID 23412334
- IRF1 (interferon regulatory factor 1): ExTRI2; PMID 20825659
- MAFA (MAF bZIP transcription factor A): ExTRI2; PMID 31186351, 9625357
- SLC2A2 (solute carrier family 2 member 2): ExTRI2; PMID 31186351, 9625357
- SMARCA5 (SNF2 related chromatin remodeling ATPase 5): ExTRI2; PMID 25533843
- TCEA3 (transcription elongation factor A3): ExTRI2; PMID 21596312
- TNF (tumor necrosis factor): ExTRI2; PMID 33575967
- UCP2 (uncoupling protein 2): ExTRI2; PMID 31186351
- VEGFA (vascular endothelial growth factor A): ExTRI2; PMID 33575967
